Organism: Homo sapiens

Complexes listed under this subunit:
1. [this subunit] x2 [PDB; PDB:3hkv, PDB:6fxi, PDB:5lx6]

Subunit: PARP10